Gliotoxin
Homo sapiens, Comparative Toxicogenomics Database, MeSH D005912

Gliotoxin results in increased expression of mRNA:
- BAX, CASP3 (PMID 39947449)

Gliotoxin results in decreased expression of mRNA:
- BCL2 (PMID 39947449)
- IFNG (PMID 12112629)

Gliotoxin results in decreased secretion of protein:
- IFNG (PMID 12112629)

Interactions in context:
- [Gliotoxin co-treated with ochratoxin A] affects the expression of BAX mRNA (PMID 39947449)
- [Gliotoxin co-treated with ochratoxin A] results in decreased expression of BCL2 mRNA (PMID 39947449)
- Gliotoxin inhibits the reaction [Tetradecanoylphorbol Acetate results in increased expression of BIRC3 mRNA] (PMID 14527959)
- [Gliotoxin co-treated with ochratoxin A] results in increased expression of CASP3 mRNA (PMID 39947449)
- Gliotoxin inhibits the reaction [Zymosan results in increased expression of CXCL8 mRNA] (PMID 11527995)
- Gliotoxin inhibits the reaction [Tetradecanoylphorbol Acetate results in increased activity of [NFKB1 protein binds to RELA protein]] (PMID 14527959)
- Gliotoxin inhibits the reaction [Lipopolysaccharides results in increased expression of SOD2 mRNA] (PMID 10653605)
- Gliotoxin inhibits the reaction [Lipopolysaccharides results in increased expression of TNF mRNA] (PMID 10653605)

Effects on cell and tissue processes:
- [Gliotoxin co-treated with ochratoxin A] results in increased apoptotic process, in Neurons, Cell Line, Tumor (PMID 39947449)
- Gliotoxin promotes the reaction [FAS protein results in increased apoptotic process], in Jurkat Cells (PMID 16129983)
- Gliotoxin promotes the reaction [Thiopental results in increased apoptotic process], in Jurkat Cells (PMID 16129983)
- Gliotoxin results in increased apoptotic process, in Liver, Hepatic Stellate Cells, Cells, Cultured (PMID 15841466)
- Gliotoxin results in increased apoptotic process, in Neurons, Cell Line, Tumor (PMID 39947449)
- Gliotoxin results in increased cell death, in MCF-7 Cells (PMID 22560901)
- Gliotoxin results in decreased cell population proliferation, in MCF-7 Cells (PMID 22560901)
- [Gliotoxin co-treated with ochratoxin A] results in increased micronucleus organization, in Neurons, Cell Line, Tumor (PMID 39947449)
- Gliotoxin results in increased micronucleus organization, in Neurons, Cell Line, Tumor (PMID 39947449)
- [Gliotoxin co-treated with ochratoxin A] results in increased necrotic cell death, in Neurons, Cell Line, Tumor (PMID 39947449)
- Gliotoxin results in increased necrotic cell death, in Neurons, Cell Line, Tumor (PMID 39947449)
- [Gliotoxin co-treated with ochratoxin A] results in increased reactive oxygen species metabolic process, in Neurons, Cell Line, Tumor, Intracellular Space (PMID 39947449)
- [[Gliotoxin co-treated with ochratoxin A] results in increased reactive oxygen species metabolic process] which results in increased abundance of Reactive Oxygen Species, in Neurons, Cell Line, Tumor, Intracellular Space (PMID 39947449)
- Gliotoxin results in increased reactive oxygen species metabolic process, in Neurons, Cell Line, Tumor, Intracellular Space (PMID 39947449)
- [Gliotoxin results in increased reactive oxygen species metabolic process] which results in increased abundance of Reactive Oxygen Species, in Neurons, Cell Line, Tumor, Intracellular Space (PMID 39947449)
